A KEGG ortholog group

[Reactions catalysed]
* 1'-Hydroxyversicolorone + NADPH + H+ + Oxygen <=> Versiconal hemiacetal acetate + NADP+ + H2O (R10477)
* Versicolorone + NADPH + H+ + Oxygen <=> Versiconol acetate + NADP+ + H2O (R10478)

[Pathways]
* Aflatoxin biosynthesis (map00254)
* Metabolic pathways (map01100)
* Biosynthesis of secondary metabolites (map01110)

[Modules]
* Aflatoxin biosynthesis, malonyl-CoA => aflatoxin B1 (M00937)

Name of this ortholog: hydroxyversicolorone monooxygenase
KEGG ortholog K24855
Symbol: STCW
EC: 1.14.13.-

[Cross-references]
* COG: COG2072

[References]
* Keller NP et al. Requirement of monooxygenase-mediated steps for sterigmatocystin biosynthesis by Aspergillus nidulans. Appl Environ Microbiol 66:359-62 (2000) doi:10.1128/aem.66.1.359-362.2000
* Yu J et al. Genes encoding cytochrome P450 and monooxygenase enzymes define one end of the aflatoxin pathway gene cluster in Aspergillus parasiticus. Appl Microbiol Biotechnol 53:583-90 (2000) doi:10.1007/s002530051660
* Wen Y et al. Function of the cypX and moxY genes in aflatoxin biosynthesis in Aspergillus parasiticus. Appl Environ Microbiol 71:3192-8 (2005)
